Organism: Archaeoglobus fulgidus (strain ATCC 49558 / DSM 4304 / JCM 9628 / NBRC 100126 / VC-16)

Sub-pathway: (R)-mevalonate from acetyl-CoA
Step 2 of 3: Hydroxymethylglutaryl-CoA synthase, gene AF_2415, UniProt O30256, EC 2.3.3.10
  acetoacetyl-CoA + acetyl-CoA + H2O => (3S)-3-hydroxy-3-methylglutaryl-CoA + CoA + H(+) [RHEA:10188]
  Function: Catalyzes the condensation of acetyl-CoA with acetoacetyl-CoA to form 3-hydroxy-3-methylglutaryl-CoA (HMG-CoA). Functions in the mevalonate (MVA) pathway leading to isopentenyl diphosphate (IPP), a key precursor for the biosynthesis of isoprenoid compounds that are building blocks of archaeal membrane lipids.
  Evidence for the pathway: by sequence model
Step 3 of 3: 3-hydroxy-3-methylglutaryl-coenzyme A reductase, gene hmgA (AF_1736), UniProt O28538, EC 1.1.1.34
  (R)-mevalonate + 2 NADP(+) + CoA = (3S)-3-hydroxy-3-methylglutaryl-CoA + 2 NADPH + 2 H(+) [RHEA:15989]
  Function: Converts HMG-CoA to mevalonate.

Pathway: (R)-mevalonate biosynthesis (metabolic intermediate biosynthesis) in Archaeoglobus fulgidus (strain ATCC 49558 / DSM 4304 / JCM 9628 / NBRC 100126 / VC-16).
